MYO9A
Organism: Homo sapiens
Identifier: B2RTY4
Protein name: Unconventional myosin-IXa

Regulation collected from pathway and interaction resources:
- Signalling regulators without a cited paper, each activates MYO9A: RHOD [Wang]
- AR (Androgen receptor) regulates transcription of MYO9A [HTRIdb; PMID 20610535]
- Binding partners, no direction known: CDC42 [HPRD, Lit-BM-17, SPIKE; PMID 16169070, 20936779]; POLR2M [HPRD, SPIKE; PMID 16169070]; POLR2M [HPRD, SPIKE; PMID 16169070]

Intercellular roles and location: intracellular, transmembrane